Type: protein
Organism: Homo sapiens

Curated causal relations that act on it:
PLPPR1 (Phospholipid phosphatase-related protein type 1) up-regulates the activity of [this protein] by binding.
  Evidence (PMID 27058420; Homo sapiens, U-87MG cell): Oncogenic effects of imbalanced PRG3 are mediated via PRG3-RasGEF1 interaction and Ras activation. PRG3 interacts with RasGEF1 in vivo.We could further show that PRG3 executes the binding to RasGEF1 predominantly via its C-terminal domain (CT) and in the consequence causes Ras activation.

Regulated entity: RASGEF1A
Identifier: Q8N9B8
Protein name: Ras-GEF domain-containing family member 1A